A KEGG ortholog group

## Reactions catalysed
* L-Arginine + 2 H2O <=> L-Ornithine + CO2 + 2 Ammonia (R13308)

## Pathways
* Arginine biosynthesis (map00220)
* Arginine and proline metabolism (map00330)
* Metabolic pathways (map01100)
* Biosynthesis of secondary metabolites (map01110)

## Modules
* Polyamine biosynthesis, arginine => ornithine => putrescine (M00134)
* Ornithine-ammonia cycle (M00978)

## Functional classification
* Enzymes > 3. Hydrolases > 3.5  Acting on carbon-nitrogen bonds, other than peptide bonds > 3.5.3  In linear amidines > 3.5.3.27  this ortholog

Name of this ortholog: arginine dihydrolase
KEGG ortholog K27545
Symbol: argZ
EC: 3.5.3.27

## Genes in model organisms
* Caenorhabditis elegans (nematode): F38H4.5, T22B7.3, ZK1307.1
* Mycobacterium tuberculosis H37Rv: Rv2323c

## Cross-references
* COG: COG1834

## References
* Zhuang N et al. Crystal structures and biochemical analyses of the bacterial arginine dihydrolase ArgZ suggests a "bond rotation" catalytic mechanism. J Biol Chem 295:2113-2124 (2020) doi:10.1074/jbc.RA119.011752
